MNXR106308: Resistance-Nodulation-Cell Division (RND)

Reaction: hydrogencarbonate [side 1] + S-glutathionyl-ethacrynic-acid [side 1] + acetylcholine [side 2] = hydrogencarbonate [side 2] + S-glutathionyl-ethacrynic-acid [side 2] + acetylcholine [side 1]
Mass and charge balanced. Transport between compartments.
Compounds:
- hydrogencarbonate (MNXM1094693; chebi:17544), CHO3, charge -1, SMILES [H]OC(=O)[O-]
- S-glutathionyl-ethacrynic-acid (MNXM162248; biggM:HC02201), C23H27Cl2N3O9S, charge 0, SMILES C=C(CC)C(=O)C1=C(Cl)C(Cl)=C(OCC(=O)SC[C@H](NC(=O)CC[C@H](N)C(=O)O)C(=O)NCC(=O)O)C=C1
- acetylcholine (MNXM793; chebi:15355), C7H16NO2, charge 1, SMILES CC(=O)OCC[N+](C)(C)C
EC numbers: 2.A.60.1.14

The same reaction in each source database:
- BiGG r2493 (Resistance-Nodulation-Cell Division (RND)): Bicarbonate [cytosol] + Acetylcholine [extracellular] + S-glutathionyl-ethacrynic-acid [cytosol] = Bicarbonate [extracellular] + Acetylcholine [cytosol] + S-glutathionyl-ethacrynic-acid [extracellular]
